Relations of Homo sapiens EIF2B1 in Comparative Toxicogenomics Database, through Pathway Commons
This database curates links between chemicals and genes. Its gene-to-gene pairs are inferred by rule, often only because both genes are linked to the same chemical, so the cited papers may not show a direct effect.

EIF2B1 has its expression controlled by FGF2 [PMID 37664457].
EIF2B1 is affected by 17beta-estradiol [PMID 21826169]; 2,2',4,4'-Tetrabromodiphenyl ether [PMID 31675489]; 2,4,6-tribromophenol [PMID 31675489]; 2,4-dibromophenyl 2,4,6-tribromophenyl ether [PMID 31675489]; 3,3',5,5'-tetrabromobisphenol A [PMID 31675489]; 4,4'-sulfonyldiphenol [PMID 34186270]; Bisphenol B [PMID 34186270]; CGP 52608 [PMID 28238834]; Resveratrol [PMID 23557933]; aflatoxin B1 [PMID 27153756]; bisphenol A [PMID 21786754, 21826169, 25181051, 34186270]; carbamazepine [PMID 24752500]; carmustine [PMID 15980968]; cisplatin [PMID 25450742, 27392435]; cobalt dichloride [PMID 19320972]; copper(II) sulfate [PMID 19549813]; cyclosporin A [PMID 25562108]; decabromodiphenyl ether [PMID 31675489]; diclofenac [PMID 24752500]; diethylstilbestrol [PMID 36621641]; emodin [PMID 16045814]; ivermectin [PMID 32959892]; lead(0) [PMID 19921347]; picoxystrobin [PMID 33512557]; rotenone [PMID 33512557].
EIF2B1 is affected by sarin [PMID 19522546]; sodium arsenite [PMID 29319823, 30528433]; valproic acid [PMID 23179753, 29154799].
EIF2B1 is in a complex with RORA.